LGALS16 (Homo sapiens): relations recorded in Comparative Toxicogenomics Database

LGALS16 is affected by bis(2-ethylhexyl) phthalate [PMID 31163220]; ethylparaben [PMID 37690743]; rotenone [PMID 29955902].